# Atypical hemolytic uremic syndrome
KEGG disease H01434
Category: Hematologic disease

The haemolytic uraemic syndrome (HUS) is characterized by the triad of thrombocytopenia, microangiopathic haemolytic anaemia and acute renal failure. HUS may be classified as either diarrhoeal-associated (D+HUS) or non-diarrhoeal/atypical (aHUS). Approximately half of the patients with aHUS have mutations in genes that regulate the complement system. Several other conditions and factors, such as infection, drugs, pregnancy, and malignancy, have been reported to cause aHUS.

## Genes
* (AHUS1) CFH (complement factor H)
* (AHUS1) CFHR3 (complement factor H related 3)
* (AHUS1) CFHR1 (complement factor H related 1)
* (AHUS2) CD46, MCP (CD46 molecule)
* (AHUS3) CFI, IF (complement factor I)
* (AHUS4) CFB (complement factor B)
* (AHUS5) C3 (complement C3)
* (AHUS6) THBD (thrombomodulin)
* (AHUS8) C1GALT1C1 (C1GALT1 specific chaperone 1)

## Pathways
* Complement and coagulation cascades (hsa04610)

## Networks
* Complement cascade (nt06513)

## Drugs
* Eculizumab
* Ravulizumab

## Classification
* Human diseases in ICD-11 classification > 03 Diseases of the blood or blood-forming organs > Anaemias or other erythrocyte disorders > Haemolytic anaemias > Congenital haemolytic anaemia > 3A10  Hereditary haemolytic anaemia
* Pathway-based classification of diseases > Immune system > nt06513  Complement cascade

## Cross-references
* ICD-11: 3A10.Y
* MeSH: D065766
* OMIM: 235400 612922 612923 612924 612925 612926 301110

## References
* Kavanagh D et al. Atypical haemolytic uraemic syndrome. Br Med Bull 77-78:5-22 (2006) doi:10.1093/bmb/ldl004
* Warwicker P et al. Genetic studies into inherited and sporadic hemolytic uremic syndrome. Kidney Int 53:836-44 (1998) PMID:9551389 [CFH]
* Zipfel PF et al. Deletion of complement factor H-related genes CFHR1 and CFHR3 is associated with atypical hemolytic uremic syndrome. PLoS Genet 3:e41 (2007) PMID:17367211 [CFHR3 CFHR1]
* Noris M et al. Familial haemolytic uraemic syndrome and an MCP mutation. Lancet 362:1542-7 (2003) PMID:14615110 [CD46]
* Fremeaux-Bacchi V et al. Complement factor I: a susceptibility gene for atypical haemolytic uraemic syndrome. J Med Genet 41:e84 (2004) PMID:15173250 [CFI]
* Goicoechea de Jorge E et al. Gain-of-function mutations in complement factor B are associated with atypical hemolytic uremic syndrome. Proc Natl Acad Sci U S A 104:240-5 (2007) PMID:17182750 [CFB]
* Fremeaux-Bacchi V et al. Mutations in complement C3 predispose to development of atypical hemolytic uremic syndrome. Blood 112:4948-52 (2008) PMID:18796626 [C3]
* Delvaeye M et al. Thrombomodulin mutations in atypical hemolytic-uremic syndrome. N Engl J Med 361:345-57 (2009) PMID:19625716 [THBD]
* Hadar N et al. X-linked C1GALT1C1 mutation causes atypical hemolytic uremic syndrome. Eur J Hum Genet 31:1101-1107 (2023) PMID:36599939 [C1GALT1C1]
